Enzyme: CDK2 (cyclin dependent kinase 2)
Species: Homo sapiens
Database: iPTMnet

Substrates (phosphorylation sites) (93):
- ARID4A (AT-rich interaction domain 4A): S1007 (SIGNOR); S864 (SIGNOR); PMID 21148318
- ATRIP (ATR interacting protein): S224 (SIGNOR); S239 (SIGNOR); PMID 17638878
- BRCA1 (BRCA1 DNA repair associated): S1497 (HPRD); S393 (HPRD); S1450 (HPRD); S1497 (SIGNOR); PMID 10373534, 10550055, 19683496
- BRCA2 (BRCA2 DNA repair associated): S3291 (UniProt); PMID 15800615
- CCDC6 (coiled-coil domain containing 6): S244 (SIGNOR); PMID 14712216
- CCNA2 (cyclin A2): S154 (SIGNOR); PMID 10652300
- CCNE1 (cyclin E1): S399 (HPRD); S387 (SIGNOR); S399 (SIGNOR); T395 (SIGNOR); S399 (UniProt); PMID 14536078, 18691976, 19561641
- CDC25A (cell division cycle 25A): S263 (SIGNOR); PMID 17110335
- CDC25C (cell division cycle 25C): S214 (SIGNOR); PMID 20530684
- CDC6 (cell division cycle 6): S106 (HPRD); S54 (HPRD); S74 (HPRD); S106 (SIGNOR); S54 (SIGNOR); S74 (SIGNOR); PMID 10339564, 18691976, 20068231, 9889196
- CDC7 (cell division cycle 7): T376 (HPRD); PMID 10846177
- CDK2 (cyclin dependent kinase 2): Y19 (HPRD); T160 (neXtProt); T160 (SIGNOR); PMID 16497976, 17192257, 17361108
- CDK7 (cyclin dependent kinase 7): S164 (HPRD); T170 (HPRD); S164 (neXtProt); T170 (neXtProt); S164 (SIGNOR); T170 (SIGNOR); S164 (UniProt); T170 (UniProt); PMID 11113184, 18669648, 18691976, 19651622, 20068231, 18212344, 18767875, 19664995, 20166139
- CDKN1A (cyclin dependent kinase inhibitor 1A): S130 (SIGNOR); PMID 15964852
- CDKN1B (cyclin dependent kinase inhibitor 1B): T187 (HPRD); T187 (RLIMS-P); T187 (SIGNOR); T187 (UniProt); PMID 17254966, 9192873, 17997402, 17409098, 10323868
- CDKN2D (cyclin dependent kinase inhibitor 2D): S76 (neXtProt); S76 (SIGNOR); T141 (SIGNOR); PMID 22558186
- CDX2 (caudal type homeobox 2): S283 (SIGNOR); S287 (SIGNOR); S291 (SIGNOR); S295 (SIGNOR); PMID 16027724
- CEBPB (CCAAT enhancer binding protein beta): T235 (RLIMS-P); T235 (SIGNOR); T235 (UniProt); PMID 20818427, 17601773, 22369944, 11684016
- CEP76 (centrosomal protein 76): S83 (RLIMS-P); PMID 27065328
- CHEK1 (checkpoint kinase 1): S286 (SIGNOR); S301 (SIGNOR); PMID 21765472
- COIL (coilin): S184 (HPRD); S184 (SIGNOR); PMID 11102515
- CROCC (ciliary rootlet coiled-coil, rootletin): S1460 (SIGNOR); PMID 22610972
- DAB1 (DAB adaptor protein 1): S524 (neXtProt); PMID 21111810
- DLG1 (discs large MAGUK scaffold protein 1): S158 (neXtProt); S443 (neXtProt); S158 (SIGNOR); S443 (SIGNOR); PMID 19066288
- DNMT1 (DNA methyltransferase 1): S154 (SIGNOR); PMID 21565170
- DTL (denticleless E3 ubiquitin protein ligase adapter): T464 (UniProt); PMID 23478441
- EEF2 (eukaryotic translation elongation factor 2): S595 (UniProt); PMID 23184662
- ERCC6 (ERCC excision repair 6, chromatin remodeling factor): S158 (UniProt); PMID 16964243
- ESR1 (estrogen receptor 1): S104 (SIGNOR); S106 (SIGNOR); S118 (SIGNOR); S294 (SIGNOR); S104 (UniProt); S106 (UniProt); PMID 10428798, 23390529
- EZH2 (enhancer of zeste 2 polycomb repressive complex 2 subunit): T416 (SIGNOR); T345 (UniProt); PMID 23241245, 20935635
- FEN1 (flap structure-specific endonuclease 1): S187 (UniProt); PMID 20729856
- FOXK2 (forkhead box K2): S373 (SIGNOR); S428 (SIGNOR); S373 (UniProt); S428 (UniProt); PMID 20810654, 18220336
- FOXM1 (forkhead box M1): T611 (HPRD); T596 (HPRD); T649 (HPRD); PMID 15024056
- FOXO1 (forkhead box O1): S249 (SIGNOR); PMID 17038621
- FZR1 (fizzy and cell division cycle 20 related 1): S151 (HPRD); S163 (HPRD); PMID 12560341, 18669648, 20068231
- GRK2 (G protein-coupled receptor kinase 2): S670 (SIGNOR); PMID 20080565
- HELB (DNA helicase B): S967 (UniProt); PMID 15146062
- HIRA (histone cell cycle regulator): S687 (HPRD); T555 (HPRD); T555 (SIGNOR); T555 (UniProt); PMID 11238922, 20068231, 19413330
- HMGA1 (high mobility group AT-hook 1): S36 (SIGNOR); PMID 17960875
- ID2 (inhibitor of DNA binding 2): S5 (HPRD); S5 (SIGNOR); PMID 9029153
- ID3 (inhibitor of DNA binding 3): S5 (HPRD); S5 (SIGNOR); PMID 9372912
- KLF10 (KLF transcription factor 10): S206 (RLIMS-P); PMID 25728284
- LIG1 (DNA ligase 1): S51 (SIGNOR); S76 (SIGNOR); S91 (SIGNOR); PMID 12851383
- LIG3 (DNA ligase 3): S210 (neXtProt); S210 (SIGNOR); PMID 17040896
- MCM2 (minichromosome maintenance complex component 2): S13 (neXtProt); S27 (neXtProt); S41 (neXtProt); S13 (SIGNOR); PMID 16446360
- MCM3 (minichromosome maintenance complex component 3): T722 (SIGNOR); PMID 21965652
- MCM4 (minichromosome maintenance complex component 4): S32 (HPRD); S3 (HPRD); S54 (HPRD); T110 (HPRD); T19 (HPRD); T7 (HPRD); S32 (SIGNOR); S54 (SIGNOR); T110 (SIGNOR); T19 (SIGNOR); PMID 12714602, 18669648, 20068231, 16519687, 19651622, 16517729, 17924679, 16964243
- MYBL2 (MYB proto-oncogene like 2): S393 (HPRD); S452 (HPRD); S577 (HPRD); T266 (HPRD); T405 (HPRD); T440 (HPRD); T444 (HPRD); T487 (HPRD); T494 (HPRD); T515 (HPRD); T518 (HPRD); T520 (HPRD); S577 (SIGNOR); T444 (SIGNOR); T487 (SIGNOR); T494 (SIGNOR); T520 (SIGNOR); S577 (UniProt); T440 (UniProt); T444 (UniProt); T487 (UniProt); T494 (UniProt); T520 (UniProt); PMID 10593981, 9840932, 20068231, 10095772
- MYC (MYC proto-oncogene, bHLH transcription factor): S77 (UniProt); PMID 15103331
- MYOD1 (myogenic differentiation 1): S200 (HPRD); S200 (SIGNOR); PMID 9710583, 21902831
- NFYA (nuclear transcription factor Y subunit alpha): S320 (HPRD); S326 (HPRD); S291 (HPRD); S297 (HPRD); PMID 12857729, 18669648, 20068231
- NPAT (nuclear protein, coactivator of histone transcription): T1270 (SIGNOR); T1350 (SIGNOR); S1100 (UniProt); S775 (UniProt); S779 (UniProt); T1270 (UniProt); T1350 (UniProt); PMID 10995387
- NPM1 (nucleophosmin 1): T199 (HPRD); S70 (SIGNOR); T234 (SIGNOR); S125 (UniProt); T199 (UniProt); PMID 11278991, 17287340, 17924679, 18212344, 19651622, 20068231, 19933706, 12058066, 18220336
- ORC1 (origin recognition complex subunit 1): S258 (HPRD); S273 (HPRD); T375 (HPRD); S258 (neXtProt); S273 (neXtProt); T375 (neXtProt); PMID 11931757, 20068231, 19413330
- ORC2 (origin recognition complex subunit 2): T116 (SIGNOR); T226 (SIGNOR); PMID 11931757, 22334659
- PELP1 (proline, glutamate and leucine rich protein 1): S991 (SIGNOR); PMID 20807815
- PGR (progesterone receptor): S20 (SIGNOR); S213 (SIGNOR); S25 (SIGNOR); S294 (SIGNOR); S554 (SIGNOR); S676 (SIGNOR); T430 (SIGNOR); S400 (UniProt); PMID 11110801, 10655479, 15572662
- PML (PML nuclear body scaffold): S518 (UniProt); PMID 17081983
- PPP1CA (protein phosphatase 1 catalytic subunit alpha): T320 (neXtProt); T320 (SIGNOR); PMID 12202491
- PRC1 (protein regulator of cytokinesis 1): T470 (HPRD); T481 (HPRD); PMID 20068230, 9885575, 18212344, 18691976
- PRDX1 (peroxiredoxin 1): T90 (SIGNOR); PMID 11986303
- PRKAR1A (protein kinase cAMP-dependent type I regulatory subunit alpha): S83 (HPRD); T209 (HPRD); S83 (SIGNOR); PMID 16582606, 17287340, 18212344, 18452278, 18669648, 18691976, 18707149, 18767875, 19007248, 19413330, 19415658, 19562805 and 5 more
- PTHLH (parathyroid hormone like hormone): T108 (HPRD); T121 (SIGNOR); PMID 10373465
- PTPN2 (protein tyrosine phosphatase non-receptor type 2): S304 (HPRD); S304 (SIGNOR); PMID 15030318, 18669648, 18767875, 19413330, 19651622, 20068231
- PTPN6 (protein tyrosine phosphatase non-receptor type 6): S591 (neXtProt); PMID 18617527, 21262353
- RAD9A (RAD9 checkpoint clamp component A): S328 (SIGNOR); PMID 23028682
- RANGAP1 (Ran GTPase activating protein 1): T409 (UniProt); PMID 15037602
- RB1 (RB transcriptional corepressor 1): S230 (HPRD); S567 (HPRD); S608 (HPRD); S612 (HPRD); S807 (HPRD); S811 (HPRD); T821 (HPRD); S249 (neXtProt); S567 (neXtProt); S608 (neXtProt); S612 (neXtProt); S807 (neXtProt); S811 (neXtProt); T252 (neXtProt); T356 (neXtProt); T373 (neXtProt); T821 (neXtProt); T826 (neXtProt); T821 (SIGNOR); S567 (UniProt); PMID 10207050, 20068231, 18669648, 1756735, 19651622, 20058876, 19413330, 19664994, 8626527, 9139732, 9315635, 10499802 and 1 more
- RBBP8 (RB binding protein 8, endonuclease): T847 (SIGNOR); T315 (UniProt); PMID 19202191, 23186163
- RBL1 (RB transcriptional corepressor like 1): S1009 (UniProt); S640 (UniProt); S762 (UniProt); S964 (UniProt); S975 (UniProt); S988 (UniProt); T332 (UniProt); T385 (UniProt); T997 (UniProt); PMID 11884610
- RBL2 (RB transcriptional corepressor like 2): S1044 (SIGNOR); S1068 (SIGNOR); S1080 (SIGNOR); S1112 (SIGNOR); S413 (SIGNOR); S639 (SIGNOR); S662 (SIGNOR); S688 (SIGNOR); S952 (SIGNOR); T1097 (SIGNOR); T417 (SIGNOR); T642 (SIGNOR); T694 (SIGNOR); PMID 11157749, 12006580
- RPA2 (replication protein A2): S23 (UniProt); PMID 1318195
- RPL12 (ribosomal protein L12): S38 (SIGNOR); PMID 18847512
- RRN3 (RNA polymerase I transcription factor RRN3): S44 (SIGNOR); PMID 15004009
- RUNX1 (RUNX family transcription factor 1): S249 (SIGNOR); S266 (SIGNOR); S276 (SIGNOR); T273 (SIGNOR); PMID 16046550, 17015473
- SAMHD1 (SAM and HD domain containing deoxynucleoside triphosphate triphosphohydrolase 1): T592 (RLIMS-P); PMID 24623419, 25847232
- SF3B1 (splicing factor 3b subunit 1): T244 (SIGNOR); T248 (SIGNOR); T313 (SIGNOR); PMID 12105215
- SIRT2 (sirtuin 2): S368 (SIGNOR); S368 (UniProt); PMID 18332217, 17488717
- SMAD2 (SMAD family member 2): T8 (neXtProt); PMID 15241418, 19201832
- SMAD3 (SMAD family member 3): S204 (HPRD); S208 (HPRD); S213 (HPRD); T179 (HPRD); T8 (HPRD); S213 (neXtProt); T179 (neXtProt); T8 (neXtProt); S213 (SIGNOR); T179 (SIGNOR); T8 (SIGNOR); S213 (UniProt); T179 (UniProt); T8 (UniProt); PMID 15241418, 19413330, 20068231, 19114991
- SUV39H1 (SUV39H1 histone lysine methyltransferase): S391 (RLIMS-P); PMID 24728993
- TFCP2 (transcription factor CP2): S309 (SIGNOR); PMID 19237534
- TK1 (thymidine kinase 1): S13 (SIGNOR); PMID 12435275, 14697231
- TP53 (tumor protein p53): S315 (HPRD); S392 (HPRD); S315 (RLIMS-P); S315 (SIGNOR); S315 (UniProt); S392 (UniProt); PMID 10884347, 12064478, 17287340, 19413330, 19664995, 10348343, 10747897, 7624134, 24173284
- TP63 (tumor protein p63): T491 (neXtProt); S477 (SIGNOR); S560 (SIGNOR); T491 (SIGNOR); PMID 18769144
- TP73 (tumor protein p73): T86 (HPRD); T86 (SIGNOR); PMID 12676926
- TSPYL2 (TSPY like 2): S20 (HPRD); T340 (HPRD); PMID 11395479, 18669648, 20068231
- UBE2A (ubiquitin conjugating enzyme E2 A): S120 (HPRD); S90 (HPRD); S120 (SIGNOR); PMID 11953320
- UBTF (upstream binding transcription factor): S389 (HPRD); S484 (HPRD); S389 (neXtProt); S484 (neXtProt); PMID 11698641, 10202152, 17287340, 18452278, 18669648, 19007248, 19413330, 19651622, 19691289, 20068231
- USP37 (ubiquitin specific peptidase 37): S628 (SIGNOR); S628 (UniProt); PMID 21596315
- WEE1 (WEE1 G2 checkpoint kinase): S123 (SIGNOR); PMID 16085715
- ZBTB16 (zinc finger and BTB domain containing 16): S197 (SIGNOR); T282 (SIGNOR); PMID 18246121
- ZC3HC1 (zinc finger C3HC-type containing 1): S395 (SIGNOR); PMID 17389604
